Pathway figure: The IL-1 signaling pathway
Paper: The Kinase Activity of IL-1 Receptor-associated Kinase 4 Is Required for  Interleukin-1 Receptor/Toll-like Receptor-induced TAK1-dependent NFκB  Activation. Jerzy Frączek, et al. J Biol Chem. 2008 Nov 14;283(46):31697-31705. PMC2581573, FIGURE 1
Text mining of the figure suggests these Homo sapiens genes: IRAK4, MYD88, TRAF6, TAB2

Caption: Model of the IL-1 signaling pathway.
